endo-stemarene (cpd28880) in ModelSEED biochemistry

formula C20H32, charge 0, mass 272.473

Formed in:
- syn-CDP <=> endo-stemarene (rxn28850)
Consumed in:
- endo-stemarene <=> oryzalexin S (rxn28851)